# Hypodysfibrinogenemia, Congenital
Organism: Homo sapiens
Source: DisGeNet, disease

Members (3):
1. FGA, FGB, FGG